Reaction: GMP + diphosphate + AMP = XMP + L-glutamine + ATP + H2O
Not balanced or not checked.
Compounds:
- GMP (MNXM1101285; chebi:58115), C10H12N5O8P, charge -2, SMILES NC1=NC2=C(N=CN2[C@@H]2O[C@H](COP(=O)([O-])[O-])[C@@H](O)[C@H]2O)C(=O)N1
- diphosphate (MNXM11; chebi:33019), HO7P2, charge -3, SMILES [H]OP(=O)([O-])OP(=O)([O-])[O-]
- AMP (MNXM728294; chebi:456215), C10H12N5O7P, charge -2, SMILES NC1=NC=NC2=C1N=CN2[C@@H]1O[C@H](COP(=O)([O-])[O-])[C@@H](O)[C@H]1O
- XMP (MNXM1104385; chebi:57464), C10H11N4O9P, charge -2, SMILES O=C1NC(=O)C2=C(N1)N([C@@H]1O[C@H](COP(=O)([O-])[O-])[C@@H](O)[C@H]1O)C=N2
- L-glutamine (MNXM37; chebi:58359), C5H10N2O3, charge 0, SMILES NC(=O)CC[C@H]([NH3+])C(=O)[O-]
- ATP (MNXM3; chebi:30616), C10H12N5O13P3, charge -4, SMILES NC1=NC=NC2=C1N=CN2[C@@H]1O[C@H](COP(=O)([O-])OP(=O)([O-])OP(=O)([O-])[O-])[C@@H](O)[C@H]1O
- H2O (WATER; mnx:WATER), H2O, charge 0, SMILES [H]O[H]

The same reaction in each source database:
- ModelSEED: H2O + ATP + Glutamine + XMP = PPi + AMP + GMP

Names: GMP Synthase; JM_Cre_519; GMP synthase (glutamine-hydrolyzing)
EC numbers: 6.3.5.2 (GMP synthase (glutamine-hydrolyzing))
Source identifiers: ModelSEED rxn34064
MetaNetX MNXR180538
